Reaction: H(+) (MNXM1) + (4Z,7Z,10Z,13Z,16Z,19Z)-docosahexaenoate (MNXM7161) + cholesterol (MNXM726122) = Cholesteryl Docosahexanoate, Cholesterol-Ester (22:6, Delta 4,7,10,13,16,19) (MNXM744984) + H2O (WATER)
Mass and charge balanced.
Compounds:
- H(+) (MNXM1; mnx:PROTON), H, charge 1, SMILES [H+]
- (4Z,7Z,10Z,13Z,16Z,19Z)-docosahexaenoate (MNXM7161; chebi:77016), C22H31O2, charge -1, SMILES CC/C=C\C/C=C\C/C=C\C/C=C\C/C=C\C/C=C\CCC(=O)[O-]
- cholesterol (MNXM726122; chebi:16113), C27H46O, charge 0, SMILES CC(C)CCC[C@@H](C)[C@H]1CC[C@H]2[C@@H]3CC=C4C[C@@H](O)CC[C@]4(C)[C@H]3CC[C@]12C
- Cholesteryl Docosahexanoate, Cholesterol-Ester (22:6, Delta 4,7,10,13,16,19) (MNXM744984; biggM:xolest226_hs), C49H76O2, charge 0, SMILES CC/C=C/C/C=C/C/C=C/C/C=C/C/C=C/C/C=C\CCC(=O)O[C@H]1CC[C@@]2(C)C(=CC[C@H]3[C@@H]4CC[C@H]([C@H](C)CCCC(C)C)[C@@]4(C)CC[C@@H]32)C1
- H2O (WATER; mnx:WATER), H2O, charge 0, SMILES [H]O[H]

The same reaction in each source database:
- BiGG: Chsterol c + H+ + Cervonic acid, C22:6 n-3 = H2O H2O + Cholesteryl Docosahexanoate, Cholesterol-Ester (22:6, Delta 4,7,10,13,16,19)

Names: Hydrolysis of Cholesteryl Docosahexanoate, Cholesterol-Ester (22:6, Delta 4, 7, 10, 13, 16, 19)

Source identifiers: BiGG XOLEST226CEH
MetaNetX MNXR163284
